Methylsterol monooxygenase 1 (gene MSMO1, UniProt Q15800, HMDBP00263, locus 4q32-q34); also called Methylsterol monooxygenase, SubName: cDNA FLJ50771, highly similar to C-4 methylsterol oxidase (EC 1.14.13.72), C-4 methylsterol oxidase

Organism: Homo sapiens
EC: 1.14.18.9
Location: Endoplasmic reticulum membrane; Multi-pass membrane protein (Probable)
General function: Involved in iron ion binding
Domains: FA_hydroxylase (PF04116)

Reactions
reaction R07509 (experimental data)
reaction R10057 (experimental data)
reaction R10058 (experimental data)

Associated metabolites
4,4-Dimethyl-5a-cholesta-8,24-dien-3-b-ol; 4a-Methylzymosterol-4-carboxylic acid; Fe2+; NAD; NADP; NADPH; Lathosterol; 4a-Carboxy-4b-methyl-5a-cholesta-8,24-dien-3b-ol; Oxygen; NADH; Carbon dioxide; Water; 4,4-Dimethyl-5-alpha-cholest-7-en-3-beta-ol; 4-beta-Hydroxymethyl-4-alpha-methyl-5-alpha-cholest-7-en-3-beta-ol; 3-beta-Hydroxy-4-beta-methyl-5-alpha-cholest-7-ene-4-alpha-carbaldehyde; 3-beta-Hydroxy-4-beta-methyl-5-alpha-cholest-7-ene-4-alpha-carboxylate; Hydrogen Ion; Eldecalcitol

Pathways
Alendronate Action Pathway (SMP00095); Atorvastatin Action Pathway (SMP00131); Cerivastatin Action Pathway (SMP00111); CHILD Syndrome (SMP00387); Cholesteryl ester storage disease (SMP00508); Chondrodysplasia Punctata II, X Linked Dominant (CDPX2) (SMP00388); Desmosterolosis (SMP00386); Fluvastatin Action Pathway (SMP00119); Hyper-IgD syndrome (SMP00509); Hypercholesterolemia (SMP00209); Ibandronate Action Pathway (SMP00079); Lovastatin Action Pathway (SMP00099); Lysosomal Acid Lipase Deficiency (Wolman Disease) (SMP00319); Mevalonic aciduria (SMP00510); Pamidronate Action Pathway (SMP00117); Pravastatin Action Pathway (SMP00089); Risedronate Action Pathway (SMP00112); Rosuvastatin Action Pathway (SMP00092); Simvastatin Action Pathway (SMP00082); Smith-Lemli-Opitz Syndrome (SLOS) (SMP00389); Steroid Biosynthesis (SMP00023); Steroid biosynthesis (map00100); Wolman disease (SMP00511); Zoledronate Action Pathway (SMP00107); zymosterol biosynthesis

Gene Ontology
Biological process: fatty acid metabolic process; fatty acid biosynthetic process; cholesterol biosynthetic process
Cellular component: integral to membrane; endoplasmic reticulum membrane; plasma membrane
Component: endoplasmic reticulum; intracellular membrane-bounded organelle; membrane-bounded organelle; organelle
Function: ion binding; cation binding; metal ion binding; binding; catalytic activity; transition metal ion binding; iron ion binding; oxidoreductase activity
Molecular function: iron ion binding; C-4 methylsterol oxidase activity
Process: metabolic process; oxidation reduction; organic acid metabolic process; cellular metabolic process; oxoacid metabolic process; carboxylic acid metabolic process; monocarboxylic acid metabolic process; fatty acid metabolic process; fatty acid biosynthetic process

References
PMID 14702039, PMID 15815621, PMID 15489334, PMID 8663358